Organism: Homo sapiens

Regulation collected from pathway and interaction resources:
FOXP3 (Forkhead box protein P3) regulates transcription of [this gene product] [HTRIdb; PMID 20554955]

Intercellular roles and location: cell surface, plasma membrane, receptor, transmembrane

Target: OR2T3
Identifier: Q8NH03
Protein name: Olfactory receptor 2T3